(E)-glutaconate CoA-transferase
KEGG reaction R03884

Equation:
Acetyl-CoA + (E)-Glutaconate <=> Acetate + Glutaconyl-1-CoA

Compounds:
  Acetyl-CoA (C00024, C23H38N7O17P3S)
  Acetate (C00033, C2H4O2)
  (E)-Glutaconate (C02214, C5H6O4)
  Glutaconyl-1-CoA (C02411, C26H40N7O19P3S)

Substrate-product pairs:
  Acetyl-CoA / Acetate (RC00012)
  (E)-Glutaconate / Glutaconyl-1-CoA (RC00131)

Enzymes:
  glutaconate CoA-transferase (EC 2.8.3.12)

Cross-references:
  RHEA: 23211
